Nutsch2005_phototaxis_noncyc_attractant_light (BioModels MODEL0403988150) (part 6 of 6)

Publication: PMID 17708428

A quantitative model of the switch cycle of an archaeal flagellar motor and its sensory control, Nutsch et al, Biophys. J. 2005 ( 16192281 ) and del Rosario et al, IET Syst. Biol. 2007 ( 17708428 ). This is the non-cyclic model for spontaneous simulations used in creating Figure 5C of del Rosario 2007. The value plotted in the figure is ks*A_43(t)/max(ks*A_43(t)), where ks is a model parameter. In the figure, the asymmetric model with 10% and 50% increase in parameter R_cw are compared with data for spontaneous, repellent and attractant stimuli.
There are 5 SBML models provided:
spontaneous simulations (all light parameters Iuv, Ibl and Ior are zero)
repellent dark (sensor via SRII but with Ibl = 0)
repellent light (sensor via SRII)
attractant dark (sensor via SRI but with Iuv=Ior=0)
attractant light (sensor via SRI)
The 5 SBML files are "symmetric" models since the parameters in the clockwise and counter-clockwise directions are equal. For the asymmetric simulations in Figure 5c, parameter R_cw must be increased 10% and 50%.
We provide the following Matlab code to plot figure 5c using the Systems Biology Toolbox:
---- begining of Matlab code
myodeoptions = odeset('AbsTol', 1e-10, 'RelTol', 1e-8);
dark1 = linspace(0, 2, 1000);
lighton = linspace(2, 2+0.02, 100);
dark2 = linspace(2+0.02, 60, 1000);
%for spontaneous, no need to separate since all dark
tspan = [dark1,lighton(2:end),dark2(2:end)];
sbmodspont = SBmodel('Nutsch2005_phototaxis_noncyc_spont.xml');
sbmodrepdark = SBmodel('Nutsch2005_phototaxis_noncyc_rep_dark.xml');
sbmodreplight = SBmodel('Nutsch2005_phototaxis_noncyc_rep_light.xml');
sbmodattdark = SBmodel('Nutsch2005_phototaxis_noncyc_att_dark.xml');
sbmodattlight = SBmodel('Nutsch2005_phototaxis_noncyc_att_light.xml');
R_cw_nominal = SBparameters(sbmodspont, 'R_cw');
R_cw_10inc = R_cw_nominal + 0.1*R_cw_nominal;
R_cw_50inc = R_cw_nominal + 0.5*R_cw_nominal;
sbmodspont10 = SBparameters(sbmodspont, 'R_cw', R_cw_10inc);
sbmodspont50 = SBparameters(sbmodspont, 'R_cw', R_cw_50inc);
clear sbmodspont
sbmodrepdark10 = SBparameters(sbmodrepdark, 'R_cw', R_cw_10inc);
sbmodreplight10 = SBparameters(sbmodreplight, 'R_cw', R_cw_10inc);
sbmodrepdark50 = SBparameters(sbmodrepdark, 'R_cw', R_cw_50inc);
sbmodreplight50 = SBparameters(sbmodreplight, 'R_cw', R_cw_50inc);
clear sbmodrepdark sbmodreplight
sbmodattdark10 = SBparameters(sbmodattdark, 'R_cw', R_cw_10inc);
sbmodattlight10 = SBparameters(sbmodattlight, 'R_cw', R_cw_10inc);
sbmodattdark50 = SBparameters(sbmodattdark, 'R_cw', R_cw_50inc);
sbmodattlight50 = SBparameters(sbmodattlight, 'R_cw', R_cw_50inc);
clear sbmodattdark sbmodattlight
%Asymmetric Spontaneous Simulations, 10% increase in parameter R_cw
sboutput_spont_Rcw10 = SBsimulate(sbmodspont10, 'ode15s', tspan, [], myodeoptions);
%Asymmetric Spontaneous Simulations, 50% increase in parameter R_cw
sboutput_spont_Rcw50 = SBsimulate(sbmodspont50, 'ode15s', tspan, [], myodeoptions);
%Asymmetric Repellent Simulations, 10% increase in parameter R_cw
sboutput_rep_dark1_Rcw10 = SBsimulate(sbmodrepdark10, 'ode15s', dark1, [], myodeoptions);
initcondafterdark1 = sboutput_rep_dark1_Rcw10.statevalues(end,:);
sboutput_rep_light_Rcw10 = SBsimulate(sbmodreplight10, 'ode15s', lighton, initcondafterdark1, myodeoptions);
initcondafterlight = sboutput_rep_light_Rcw10.statevalues(end,:);
sboutput_rep_dark2_Rcw10 = SBsimulate(sbmodrepdark10, 'ode15s', dark2, initcondafterlight, myodeoptions);
%Asymmetric Repellent Simulations, 50% increase in parmaeter R_cw
sboutput_rep_dark1_Rcw50 = SBsimulate(sbmodrepdark50, 'ode15s', dark1, [], myodeoptions);
initcondafterdark1 = sboutput_rep_dark1_Rcw50.statevalues(end,:);
sboutput_rep_light_Rcw50 = SBsimulate(sbmodreplight50, 'ode15s', lighton, initcondafterdark1, myodeoptions);
initcondafterlight = sboutput_rep_light_Rcw50.statevalues(end,:);
sboutput_rep_dark2_Rcw50 = SBsimulate(sbmodrepdark50, 'ode15s', dark2, initcondafterlight, myodeoptions);
%Asymmetric Attractant Simulations, 10% increase in parameter R_cw
sboutput_att_dark1_Rcw10 = SBsimulate(sbmodattdark10, 'ode15s', dark1, [], myodeoptions);
initcondafterdark1 = sboutput_att_dark1_Rcw10.statevalues(end,:);
sboutput_att_light_Rcw10 = SBsimulate(sbmodattlight10, 'ode15s', lighton, initcondafterdark1, myodeoptions);
initcondafterlight = sboutput_att_light_Rcw10.statevalues(end,:);
sboutput_att_dark2_Rcw10 = SBsimulate(sbmodattdark10, 'ode15s', dark2, initcondafterlight, myodeoptions);
%Asymmetric Attractant Simulations, 50% increase in parameter R_cw
sboutput_att_dark1_Rcw50 = SBsimulate(sbmodattdark50, 'ode15s', dark1, [], myodeoptions);
initcondafterdark1 = sboutput_att_dark1_Rcw50.statevalues(end,:);
sboutput_att_light_Rcw50 = SBsimulate(sbmodattlight50, 'ode15s', lighton, initcondafterdark1, myodeoptions);
initcondafterlight = sboutput_att_light_Rcw50.statevalues(end,:);
sboutput_att_dark2_Rcw50 = SBsimulate(sbmodattdark50, 'ode15s', dark2, initcondafterlight, myodeoptions);
A44cwindex = stateindexSB(sbmodspont10, 'A_cw43');
A44ccwindex = stateindexSB(sbmodspont10, 'A_ccw43');
ks_cw = SBparameters(sbmodspont10, 'ks_cw');
ks_cc = SBparameters(sbmodspont10, 'ks_cc');
yfig5cspontRcw10 = (sboutput_spont_Rcw10.statevalues(:, A44cwindex)*ks_cw + sboutput_spont_Rcw10.statevalues(:, A44ccwindex)*ks_cc) / ...
max(sboutput_spont_Rcw10.statevalues(:, A44cwindex)*ks_cw + sboutput_spont_Rcw10.statevalues(:, A44ccwindex)*ks_cc);
yfig5cspontRcw50 = (sboutput_spont_Rcw50.statevalues(:, A44cwindex)*ks_cw + sboutput_spont_Rcw50.statevalues(:, A44ccwindex)*ks_cc) / ...
max(sboutput_spont_Rcw50.statevalues(:, A44cwindex)*ks_cw + sboutput_spont_Rcw50.statevalues(:, A44ccwindex)*ks_cc);
A44cwindex = stateindexSB(sbmodrepdark10, 'A_cw43');
A44ccwindex = stateindexSB(sbmodrepdark10, 'A_ccw43');
ks_cw = SBparameters(sbmodrepdark10, 'ks_cw');
ks_cc = SBparameters(sbmodrepdark10, 'ks_cc');
tfig5crepRcw10 = [sboutput_rep_dark1_Rcw10.time(:)', sboutput_rep_light_Rcw10.time(:)', sboutput_rep_dark2_Rcw10.time(:)'];
A44cwrepRcw10 = [sboutput_rep_dark1_Rcw10.statevalues(:, A44cwindex);
sboutput_rep_light_Rcw10.statevalues(:, A44cwindex);
sboutput_rep_dark2_Rcw10.statevalues(:, A44cwindex)];
A44ccwrepRcw10 = [sboutput_rep_dark1_Rcw10.statevalues(:, A44ccwindex);
sboutput_rep_light_Rcw10.statevalues(:, A44ccwindex);
sboutput_rep_dark2_Rcw10.statevalues(:, A44ccwindex)];
yfig5crepRcw10 = (A44cwrepRcw10*ks_cw + A44ccwrepRcw10*ks_cc) / ...
max(A44cwrepRcw10*ks_cw + A44ccwrepRcw10*ks_cc);
tfig5crepRcw50 = [sboutput_rep_dark1_Rcw50.time(:)', sboutput_rep_light_Rcw50.time(:)', sboutput_rep_dark2_Rcw50.time(:)'];
A44cwrepRcw50 = [sboutput_rep_dark1_Rcw50.statevalues(:, A44cwindex);
sboutput_rep_light_Rcw50.statevalues(:, A44cwindex);
sboutput_rep_dark2_Rcw50.statevalues(:, A44cwindex)];
A44ccwrepRcw50 = [sboutput_rep_dark1_Rcw50.statevalues(:, A44ccwindex);
sboutput_rep_light_Rcw50.statevalues(:, A44ccwindex);
sboutput_rep_dark2_Rcw50.statevalues(:, A44ccwindex)];
yfig5crepRcw50 = (A44cwrepRcw50*ks_cw + A44ccwrepRcw50*ks_cc) / ...
max(A44cwrepRcw50*ks_cw + A44ccwrepRcw50*ks_cc);
A44cwindex = stateindexSB(sbmodattdark10, 'A_cw43');
A44ccwindex = stateindexSB(sbmodattdark10, 'A_ccw43');
ks_cw = SBparameters(sbmodattdark10, 'ks_cw');
ks_cc = SBparameters(sbmodattdark10, 'ks_cc');
tfig5cattRcw10 = [sboutput_att_dark1_Rcw10.time(:)', sboutput_att_light_Rcw10.time(:)', sboutput_att_dark2_Rcw10.time(:)'];
A44cwattRcw10 = [sboutput_att_dark1_Rcw10.statevalues(:, A44cwindex);
sboutput_att_light_Rcw10.statevalues(:, A44cwindex);
sboutput_att_dark2_Rcw10.statevalues(:, A44cwindex)];
A44ccwattRcw10 = [sboutput_att_dark1_Rcw10.statevalues(:, A44ccwindex);
sboutput_att_light_Rcw10.statevalues(:, A44ccwindex);
sboutput_att_dark2_Rcw10.statevalues(:, A44ccwindex)];
yfig5cattRcw10 = (A44cwattRcw10*ks_cw + A44ccwattRcw10*ks_cc) / ...
max(A44cwattRcw10*ks_cw + A44ccwattRcw10*ks_cc);
tfig5cattRcw50 = [sboutput_att_dark1_Rcw50.time(:)', sboutput_att_light_Rcw50.time(:)', sboutput_att_dark2_Rcw50.time(:)'];
A44cwattRcw50 = [sboutput_att_dark1_Rcw50.statevalues(:, A44cwindex);
sboutput_att_light_Rcw50.statevalues(:, A44cwindex);
sboutput_att_dark2_Rcw50.statevalues(:, A44cwindex)];
A44ccwattRcw50 = [sboutput_att_dark1_Rcw50.statevalues(:, A44ccwindex);
sboutput_att_light_Rcw50.statevalues(:, A44ccwindex);
sboutput_att_dark2_Rcw50.statevalues(:, A44ccwindex)];
yfig5cattRcw50 = (A44cwattRcw50*ks_cw + A44ccwattRcw50*ks_cc) / ...
max(A44cwattRcw50*ks_cw + A44ccwattRcw50*ks_cc);
figure
plot(tfig5crepRcw10, yfig5crepRcw10, 'y', 'linewidth', 2)
hold on
plot(tfig5crepRcw50, yfig5crepRcw50, 'k')
legend('R_{cw} increased 10%', 'R_{cw} increased 50%')
plot(sboutput_spont_Rcw10.time, yfig5cspontRcw10, 'y', 'linewidth', 2)
plot(sboutput_spont_Rcw50.time, yfig5cspontRcw50, 'k')
plot(tfig5cattRcw10, yfig5cattRcw10, 'y', 'linewidth', 2)
plot(tfig5cattRcw50, yfig5cattRcw50, 'k')
grid on
myaxis = axis; axis([0 60 0 1.2])
text(1, 1.1, 'repellent'); text(10, 1.1, 'spontaneous'); text(25, 1.1, 'attractant')
xlabel('time, s'); y

716. Start_ccwtoR_ccw1: Start_ccw => R_ccw1
   modifiers: Esum_ccw (lowers the rate), E_ccw1
   rate = Start_ccw * kstop_cc * E_ccw1 / Esum_ccw
   with kstop_cc = 2.48
717. Start_cwtoR_cw2: Start_cw => R_cw2
   modifiers: Esum_cw (lowers the rate), E_cw2
   rate = Start_cw * kstop_cw * E_cw2 / Esum_cw
   with kstop_cw = 2.48
718. Start_ccwtoR_ccw2: Start_ccw => R_ccw2
   modifiers: Esum_ccw (lowers the rate), E_ccw2
   rate = Start_ccw * kstop_cc * E_ccw2 / Esum_ccw
   with kstop_cc = 2.48
719. Start_cwtoR_cw3: Start_cw => R_cw3
   modifiers: Esum_cw (lowers the rate), E_cw3
   rate = Start_cw * kstop_cw * E_cw3 / Esum_cw
   with kstop_cw = 2.48
720. Start_ccwtoR_ccw3: Start_ccw => R_ccw3
   modifiers: Esum_ccw (lowers the rate), E_ccw3
   rate = Start_ccw * kstop_cc * E_ccw3 / Esum_ccw
   with kstop_cc = 2.48
721. Start_cwtoR_cw4: Start_cw => R_cw4
   modifiers: Esum_cw (lowers the rate), E_cw4
   rate = Start_cw * kstop_cw * E_cw4 / Esum_cw
   with kstop_cw = 2.48
722. Start_ccwtoR_ccw4: Start_ccw => R_ccw4
   modifiers: Esum_ccw (lowers the rate), E_ccw4
   rate = Start_ccw * kstop_cc * E_ccw4 / Esum_ccw
   with kstop_cc = 2.48
723. Start_cwtoR_cw5: Start_cw => R_cw5
   modifiers: Esum_cw (lowers the rate), E_cw5
   rate = Start_cw * kstop_cw * E_cw5 / Esum_cw
   with kstop_cw = 2.48
724. Start_ccwtoR_ccw5: Start_ccw => R_ccw5
   modifiers: Esum_ccw (lowers the rate), E_ccw5
   rate = Start_ccw * kstop_cc * E_ccw5 / Esum_ccw
   with kstop_cc = 2.48
725. Start_cwtoR_cw6: Start_cw => R_cw6
   modifiers: Esum_cw (lowers the rate), E_cw6
   rate = Start_cw * kstop_cw * E_cw6 / Esum_cw
   with kstop_cw = 2.48
726. Start_ccwtoR_ccw6: Start_ccw => R_ccw6
   modifiers: Esum_ccw (lowers the rate), E_ccw6
   rate = Start_ccw * kstop_cc * E_ccw6 / Esum_ccw
   with kstop_cc = 2.48
727. Start_cwtoR_cw7: Start_cw => R_cw7
   modifiers: Esum_cw (lowers the rate), E_cw7
   rate = Start_cw * kstop_cw * E_cw7 / Esum_cw
   with kstop_cw = 2.48
728. Start_ccwtoR_ccw7: Start_ccw => R_ccw7
   modifiers: Esum_ccw (lowers the rate), E_ccw7
   rate = Start_ccw * kstop_cc * E_ccw7 / Esum_ccw
   with kstop_cc = 2.48
729. Start_cwtoR_cw8: Start_cw => R_cw8
   modifiers: Esum_cw (lowers the rate), E_cw8
   rate = Start_cw * kstop_cw * E_cw8 / Esum_cw
   with kstop_cw = 2.48
730. Start_ccwtoR_ccw8: Start_ccw => R_ccw8
   modifiers: Esum_ccw (lowers the rate), E_ccw8
   rate = Start_ccw * kstop_cc * E_ccw8 / Esum_ccw
   with kstop_cc = 2.48
731. Start_cwtoR_cw9: Start_cw => R_cw9
   modifiers: Esum_cw (lowers the rate), E_cw9
   rate = Start_cw * kstop_cw * E_cw9 / Esum_cw
   with kstop_cw = 2.48
732. Start_ccwtoR_ccw9: Start_ccw => R_ccw9
   modifiers: Esum_ccw (lowers the rate), E_ccw9
   rate = Start_ccw * kstop_cc * E_ccw9 / Esum_ccw
   with kstop_cc = 2.48
733. Start_cwtoR_cw10: Start_cw => R_cw10
   modifiers: Esum_cw (lowers the rate), E_cw10
   rate = Start_cw * kstop_cw * E_cw10 / Esum_cw
   with kstop_cw = 2.48
734. Start_ccwtoR_ccw10: Start_ccw => R_ccw10
   modifiers: Esum_ccw (lowers the rate), E_ccw10
   rate = Start_ccw * kstop_cc * E_ccw10 / Esum_ccw
   with kstop_cc = 2.48
735. Start_cwtoR_cw11: Start_cw => R_cw11
   modifiers: Esum_cw (lowers the rate), E_cw11
   rate = Start_cw * kstop_cw * E_cw11 / Esum_cw
   with kstop_cw = 2.48
736. Start_ccwtoR_ccw11: Start_ccw => R_ccw11
   modifiers: Esum_ccw (lowers the rate), E_ccw11
   rate = Start_ccw * kstop_cc * E_ccw11 / Esum_ccw
   with kstop_cc = 2.48
737. Start_cwtoR_cw12: Start_cw => R_cw12
   modifiers: Esum_cw (lowers the rate), E_cw12
   rate = Start_cw * kstop_cw * E_cw12 / Esum_cw
   with kstop_cw = 2.48
738. Start_ccwtoR_ccw12: Start_ccw => R_ccw12
   modifiers: Esum_ccw (lowers the rate), E_ccw12
   rate = Start_ccw * kstop_cc * E_ccw12 / Esum_ccw
   with kstop_cc = 2.48
739. Start_cwtoR_cw13: Start_cw => R_cw13
   modifiers: Esum_cw (lowers the rate), E_cw13
   rate = Start_cw * kstop_cw * E_cw13 / Esum_cw
   with kstop_cw = 2.48
740. Start_ccwtoR_ccw13: Start_ccw => R_ccw13
   modifiers: Esum_ccw (lowers the rate), E_ccw13
   rate = Start_ccw * kstop_cc * E_ccw13 / Esum_ccw
   with kstop_cc = 2.48
741. Start_cwtoR_cw14: Start_cw => R_cw14
   modifiers: Esum_cw (lowers the rate), E_cw14
   rate = Start_cw * kstop_cw * E_cw14 / Esum_cw
   with kstop_cw = 2.48
742. Start_ccwtoR_ccw14: Start_ccw => R_ccw14
   modifiers: Esum_ccw (lowers the rate), E_ccw14
   rate = Start_ccw * kstop_cc * E_ccw14 / Esum_ccw
   with kstop_cc = 2.48
743. Start_cwtoR_cw15: Start_cw => R_cw15
   modifiers: Esum_cw (lowers the rate), E_cw15
   rate = Start_cw * kstop_cw * E_cw15 / Esum_cw
   with kstop_cw = 2.48
744. Start_ccwtoR_ccw15: Start_ccw => R_ccw15
   modifiers: Esum_ccw (lowers the rate), E_ccw15
   rate = Start_ccw * kstop_cc * E_ccw15 / Esum_ccw
   with kstop_cc = 2.48
745. Start_cwtoR_cw16: Start_cw => R_cw16
   modifiers: Esum_cw (lowers the rate), E_cw16
   rate = Start_cw * kstop_cw * E_cw16 / Esum_cw
   with kstop_cw = 2.48
746. Start_ccwtoR_ccw16: Start_ccw => R_ccw16
   modifiers: Esum_ccw (lowers the rate), E_ccw16
   rate = Start_ccw * kstop_cc * E_ccw16 / Esum_ccw
   with kstop_cc = 2.48
747. Start_cwtoR_cw17: Start_cw => R_cw17
   modifiers: Esum_cw (lowers the rate), E_cw17
   rate = Start_cw * kstop_cw * E_cw17 / Esum_cw
   with kstop_cw = 2.48
748. Start_ccwtoR_ccw17: Start_ccw => R_ccw17
   modifiers: Esum_ccw (lowers the rate), E_ccw17
   rate = Start_ccw * kstop_cc * E_ccw17 / Esum_ccw
   with kstop_cc = 2.48
749. Start_cwtoR_cw18: Start_cw => R_cw18
   modifiers: Esum_cw (lowers the rate), E_cw18
   rate = Start_cw * kstop_cw * E_cw18 / Esum_cw
   with kstop_cw = 2.48
750. Start_ccwtoR_ccw18: Start_ccw => R_ccw18
   modifiers: Esum_ccw (lowers the rate), E_ccw18
   rate = Start_ccw * kstop_cc * E_ccw18 / Esum_ccw
   with kstop_cc = 2.48
751. Start_cwtoR_cw19: Start_cw => R_cw19
   modifiers: Esum_cw (lowers the rate), E_cw19
   rate = Start_cw * kstop_cw * E_cw19 / Esum_cw
   with kstop_cw = 2.48
752. Start_ccwtoR_ccw19: Start_ccw => R_ccw19
   modifiers: Esum_ccw (lowers the rate), E_ccw19
   rate = Start_ccw * kstop_cc * E_ccw19 / Esum_ccw
   with kstop_cc = 2.48
753. Start_cwtoR_cw20: Start_cw => R_cw20
   modifiers: Esum_cw (lowers the rate), E_cw20
   rate = Start_cw * kstop_cw * E_cw20 / Esum_cw
   with kstop_cw = 2.48
754. Start_ccwtoR_ccw20: Start_ccw => R_ccw20
   modifiers: Esum_ccw (lowers the rate), E_ccw20
   rate = Start_ccw * kstop_cc * E_ccw20 / Esum_ccw
   with kstop_cc = 2.48
755. Start_cwtoR_cw21: Start_cw => R_cw21
   modifiers: Esum_cw (lowers the rate), E_cw21
   rate = Start_cw * kstop_cw * E_cw21 / Esum_cw
   with kstop_cw = 2.48
756. Start_ccwtoR_ccw21: Start_ccw => R_ccw21
   modifiers: Esum_ccw (lowers the rate), E_ccw21
   rate = Start_ccw * kstop_cc * E_ccw21 / Esum_ccw
   with kstop_cc = 2.48
757. Start_cwtoR_cw22: Start_cw => R_cw22
   modifiers: Esum_cw (lowers the rate), E_cw22
   rate = Start_cw * kstop_cw * E_cw22 / Esum_cw
   with kstop_cw = 2.48
758. Start_ccwtoR_ccw22: Start_ccw => R_ccw22
   modifiers: Esum_ccw (lowers the rate), E_ccw22
   rate = Start_ccw * kstop_cc * E_ccw22 / Esum_ccw
   with kstop_cc = 2.48
759. Start_cwtoR_cw23: Start_cw => R_cw23
   modifiers: Esum_cw (lowers the rate), E_cw23
   rate = Start_cw * kstop_cw * E_cw23 / Esum_cw
   with kstop_cw = 2.48
760. Start_ccwtoR_ccw23: Start_ccw => R_ccw23
   modifiers: Esum_ccw (lowers the rate), E_ccw23
   rate = Start_ccw * kstop_cc * E_ccw23 / Esum_ccw
   with kstop_cc = 2.48
761. Start_cwtoR_cw24: Start_cw => R_cw24
   modifiers: Esum_cw (lowers the rate), E_cw24
   rate = Start_cw * kstop_cw * E_cw24 / Esum_cw
   with kstop_cw = 2.48
762. Start_ccwtoR_ccw24: Start_ccw => R_ccw24
   modifiers: Esum_ccw (lowers the rate), E_ccw24
   rate = Start_ccw * kstop_cc * E_ccw24 / Esum_ccw
   with kstop_cc = 2.48
763. Start_cwtoR_cw25: Start_cw => R_cw25
   modifiers: Esum_cw (lowers the rate), E_cw25
   rate = Start_cw * kstop_cw * E_cw25 / Esum_cw
   with kstop_cw = 2.48
764. Start_ccwtoR_ccw25: Start_ccw => R_ccw25
   modifiers: Esum_ccw (lowers the rate), E_ccw25
   rate = Start_ccw * kstop_cc * E_ccw25 / Esum_ccw
   with kstop_cc = 2.48
765. Start_cwtoR_cw26: Start_cw => R_cw26
   modifiers: Esum_cw (lowers the rate), E_cw26
   rate = Start_cw * kstop_cw * E_cw26 / Esum_cw
   with kstop_cw = 2.48
766. Start_ccwtoR_ccw26: Start_ccw => R_ccw26
   modifiers: Esum_ccw (lowers the rate), E_ccw26
   rate = Start_ccw * kstop_cc * E_ccw26 / Esum_ccw
   with kstop_cc = 2.48
767. Start_cwtoR_cw27: Start_cw => R_cw27
   modifiers: Esum_cw (lowers the rate), E_cw27
   rate = Start_cw * kstop_cw * E_cw27 / Esum_cw
   with kstop_cw = 2.48
768. Start_ccwtoR_ccw27: Start_ccw => R_ccw27
   modifiers: Esum_ccw (lowers the rate), E_ccw27
   rate = Start_ccw * kstop_cc * E_ccw27 / Esum_ccw
   with kstop_cc = 2.48
769. Start_cwtoR_cw28: Start_cw => R_cw28
   modifiers: Esum_cw (lowers the rate), E_cw28
   rate = Start_cw * kstop_cw * E_cw28 / Esum_cw
   with kstop_cw = 2.48
770. Start_ccwtoR_ccw28: Start_ccw => R_ccw28
   modifiers: Esum_ccw (lowers the rate), E_ccw28
   rate = Start_ccw * kstop_cc * E_ccw28 / Esum_ccw
   with kstop_cc = 2.48
771. Start_cwtoR_cw29: Start_cw => R_cw29
   modifiers: Esum_cw (lowers the rate), E_cw29
   rate = Start_cw * kstop_cw * E_cw29 / Esum_cw
   with kstop_cw = 2.48
772. Start_ccwtoR_ccw29: Start_ccw => R_ccw29
   modifiers: Esum_ccw (lowers the rate), E_ccw29
   rate = Start_ccw * kstop_cc * E_ccw29 / Esum_ccw
   with kstop_cc = 2.48
773. Start_cwtoR_cw30: Start_cw => R_cw30
   modifiers: Esum_cw (lowers the rate), E_cw30
   rate = Start_cw * kstop_cw * E_cw30 / Esum_cw
   with kstop_cw = 2.48
774. Start_ccwtoR_ccw30: Start_ccw => R_ccw30
   modifiers: Esum_ccw (lowers the rate), E_ccw30
   rate = Start_ccw * kstop_cc * E_ccw30 / Esum_ccw
   with kstop_cc = 2.48
775. Start_cwtoR_cw31: Start_cw => R_cw31
   modifiers: Esum_cw (lowers the rate), E_cw31
   rate = Start_cw * kstop_cw * E_cw31 / Esum_cw
   with kstop_cw = 2.48
776. Start_ccwtoR_ccw31: Start_ccw => R_ccw31
   modifiers: Esum_ccw (lowers the rate), E_ccw31
   rate = Start_ccw * kstop_cc * E_ccw31 / Esum_ccw
   with kstop_cc = 2.48
777. Start_cwtoR_cw32: Start_cw => R_cw32
   modifiers: Esum_cw (lowers the rate), E_cw32
   rate = Start_cw * kstop_cw * E_cw32 / Esum_cw
   with kstop_cw = 2.48
778. Start_ccwtoR_ccw32: Start_ccw => R_ccw32
   modifiers: Esum_ccw (lowers the rate), E_ccw32
   rate = Start_ccw * kstop_cc * E_ccw32 / Esum_ccw
   with kstop_cc = 2.48
779. Start_cwtoR_cw33: Start_cw => R_cw33
   modifiers: Esum_cw (lowers the rate), E_cw33
   rate = Start_cw * kstop_cw * E_cw33 / Esum_cw
   with kstop_cw = 2.48
780. Start_ccwtoR_ccw33: Start_ccw => R_ccw33
   modifiers: Esum_ccw (lowers the rate), E_ccw33
   rate = Start_ccw * kstop_cc * E_ccw33 / Esum_ccw
   with kstop_cc = 2.48
781. Start_cwtoR_cw34: Start_cw => R_cw34
   modifiers: Esum_cw (lowers the rate), E_cw34
   rate = Start_cw * kstop_cw * E_cw34 / Esum_cw
   with kstop_cw = 2.48
782. Start_ccwtoR_ccw34: Start_ccw => R_ccw34
   modifiers: Esum_ccw (lowers the rate), E_ccw34
   rate = Start_ccw * kstop_cc * E_ccw34 / Esum_ccw
   with kstop_cc = 2.48
783. Start_cwtoR_cw35: Start_cw => R_cw35
   modifiers: Esum_cw (lowers the rate), E_cw35
   rate = Start_cw * kstop_cw * E_cw35 / Esum_cw
   with kstop_cw = 2.48
784. Start_ccwtoR_ccw35: Start_ccw => R_ccw35
   modifiers: Esum_ccw (lowers the rate), E_ccw35
   rate = Start_ccw * kstop_cc * E_ccw35 / Esum_ccw
   with kstop_cc = 2.48
785. Start_cwtoR_cw36: Start_cw => R_cw36
   modifiers: Esum_cw (lowers the rate), E_cw36
   rate = Start_cw * kstop_cw * E_cw36 / Esum_cw
   with kstop_cw = 2.48
786. Start_ccwtoR_ccw36: Start_ccw => R_ccw36
   modifiers: Esum_ccw (lowers the rate), E_ccw36
   rate = Start_ccw * kstop_cc * E_ccw36 / Esum_ccw
   with kstop_cc = 2.48
787. Start_cwtoR_cw37: Start_cw => R_cw37
   modifiers: Esum_cw (lowers the rate), E_cw37
   rate = Start_cw * kstop_cw * E_cw37 / Esum_cw
   with kstop_cw = 2.48
788. Start_ccwtoR_ccw37: Start_ccw => R_ccw37
   modifiers: Esum_ccw (lowers the rate), E_ccw37
   rate = Start_ccw * kstop_cc * E_ccw37 / Esum_ccw
   with kstop_cc = 2.48
789. Start_cwtoR_cw38: Start_cw => R_cw38
   modifiers: Esum_cw (lowers the rate), E_cw38
   rate = Start_cw * kstop_cw * E_cw38 / Esum_cw
   with kstop_cw = 2.48
790. Start_ccwtoR_ccw38: Start_ccw => R_ccw38
   modifiers: Esum_ccw (lowers the rate), E_ccw38
   rate = Start_ccw * kstop_cc * E_ccw38 / Esum_ccw
   with kstop_cc = 2.48
791. Start_cwtoR_cw39: Start_cw => R_cw39
   modifiers: Esum_cw (lowers the rate), E_cw39
   rate = Start_cw * kstop_cw * E_cw39 / Esum_cw
   with kstop_cw = 2.48
792. Start_ccwtoR_ccw39: Start_ccw => R_ccw39
   modifiers: Esum_ccw (lowers the rate), E_ccw39
   rate = Start_ccw * kstop_cc * E_ccw39 / Esum_ccw
   with kstop_cc = 2.48
793. Start_cwtoR_cw40: Start_cw => R_cw40
   modifiers: Esum_cw (lowers the rate), E_cw40
   rate = Start_cw * kstop_cw * E_cw40 / Esum_cw
   with kstop_cw = 2.48
794. Start_ccwtoR_ccw40: Start_ccw => R_ccw40
   modifiers: Esum_ccw (lowers the rate), E_ccw40
   rate = Start_ccw * kstop_cc * E_ccw40 / Esum_ccw
   with kstop_cc = 2.48
795. Start_cwtoR_cw41: Start_cw => R_cw41
   modifiers: Esum_cw (lowers the rate), E_cw41
   rate = Start_cw * kstop_cw * E_cw41 / Esum_cw
   with kstop_cw = 2.48
796. Start_ccwtoR_ccw41: Start_ccw => R_ccw41
   modifiers: Esum_ccw (lowers the rate), E_ccw41
   rate = Start_ccw * kstop_cc * E_ccw41 / Esum_ccw
   with kstop_cc = 2.48
797. Start_cwtoR_cw42: Start_cw => R_cw42
   modifiers: Esum_cw (lowers the rate), E_cw42
   rate = Start_cw * kstop_cw * E_cw42 / Esum_cw
   with kstop_cw = 2.48
798. Start_ccwtoR_ccw42: Start_ccw => R_ccw42
   modifiers: Esum_ccw (lowers the rate), E_ccw42
   rate = Start_ccw * kstop_cc * E_ccw42 / Esum_ccw
   with kstop_cc = 2.48
799. Start_cwtoR_cw43: Start_cw => R_cw43
   modifiers: Esum_cw (lowers the rate), E_cw43
   rate = Start_cw * kstop_cw * E_cw43 / Esum_cw
   with kstop_cw = 2.48
800. Start_ccwtoR_ccw43: Start_ccw => R_ccw43
   modifiers: Esum_ccw (lowers the rate), E_ccw43
   rate = Start_ccw * kstop_cc * E_ccw43 / Esum_ccw
   with kstop_cc = 2.48
801. Start_cwtoR_cw44: Start_cw => R_cw44
   modifiers: Esum_cw (lowers the rate), E_cw44
   rate = Start_cw * kstop_cw * E_cw44 / Esum_cw
   with kstop_cw = 2.48
802. Start_ccwtoR_ccw44: Start_ccw => R_ccw44
   modifiers: Esum_ccw (lowers the rate), E_ccw44
   rate = Start_ccw * kstop_cc * E_ccw44 / Esum_ccw
   with kstop_cc = 2.48
803. SR587toSR373: SRI587 => SRI373
   rate = SRI587 * Ior * sigmaphi
   with Ior = 2.64e+20, sigmaphi = 1.47e-20
804. SR373toSR510: SRI373 => SRI510
   rate = SRI373 * Iuv * sigmaphi
   with Iuv = 0, sigmaphi = 1.47e-20
805. SR373toSR587: SRI373 => SRI587
   rate = SRI373 * kr373
   with kr373 = 0.924
806. SR510toSR587: SRI510 => SRI587
   rate = SRI510 * kr510
   with kr510 = 8.66

Rules and equations
- M0 = 1 - M1
- meanAct = SRI587 * (M0 * a587M0 + M1 * a587M1) + SRI373 * (M0 * a373M0 + M1 * a373M1) + SRI510 * (M0 * a510M0 + M1 * a510M1)
- CheYP_cw = min(max, 0, meanAct, ymax)
- CheYP_ccw = min(max, 0, meanAct, ymax)
- CheBP = min(max, 0, meanAct, bmax)
- Csum_cw = C_cw0 + C_cw1 * exp(1 * C_cw) + C_cw2 * exp(2 * C_cw) + C_cw3 * exp(3 * C_cw) + C_cw4 * exp(4 * C_cw) + C_cw5 * exp(5 * C_cw) + C_cw6 * exp(6 * C_cw) + C_cw7 * exp(7 * C_cw) + C_cw8 * exp(8 * C_cw) + C_cw9 * exp(9 * C_cw) + C_cw10 * exp(10 * C_cw) + C_cw11 * exp(11 * C_cw) + C_cw12 * exp(12 * C_cw) + C_cw13 * exp(13 * C_cw) + C_cw14 * exp(14 * C_cw) + C_cw15 * exp(15 * C_cw) + C_cw16 * exp(16 * C_cw) + C_cw17 * exp(17 * C_cw) + C_cw18 * exp(18 * C_cw) + C_cw19 * exp(19 * C_cw) + C_cw20 * exp(20 * C_cw) + C_cw21 * exp(21 * C_cw) + C_cw22 * exp(22 * C_cw) + C_cw23 * exp(23 * C_cw) + C_cw24 * exp(24 * C_cw) + C_cw25 * exp(25 * C_cw) + C_cw26 * exp(26 * C_cw) + C_cw27 * exp(27 * C_cw) + C_cw28 * exp(28 * C_cw) + C_cw29 * exp(29 * C_cw) + C_cw30 * exp(30 * C_cw) + C_cw31 * exp(31 * C_cw) + C_cw32 * exp(32 * C_cw) + C_cw33 * exp(33 * C_cw) + C_cw34 * exp(34 * C_cw) + C_cw35 * exp(35 * C_cw) + C_cw36 * exp(36 * C_cw) + C_cw37 * exp(37 * C_cw) + C_cw38 * exp(38 * C_cw) + C_cw39 * exp(39 * C_cw) + C_cw40 * exp(40 * C_cw) + C_cw41 * exp(41 * C_cw) + C_cw42 * exp(42 * C_cw) + C_cw43 * exp(43 * C_cw) + C_cw44 * exp(44 * C_cw)
- Esum_cw = E_cw0 + E_cw1 + E_cw2 + E_cw3 + E_cw4 + E_cw5 + E_cw6 + E_cw7 + E_cw8 + E_cw9 + E_cw10 + E_cw11 + E_cw12 + E_cw13 + E_cw14 + E_cw15 + E_cw16 + E_cw17 + E_cw18 + E_cw19 + E_cw20 + E_cw21 + E_cw22 + E_cw23 + E_cw24 + E_cw25 + E_cw26 + E_cw27 + E_cw28 + E_cw29 + E_cw30 + E_cw31 + E_cw32 + E_cw33 + E_cw34 + E_cw35 + E_cw36 + E_cw37 + E_cw38 + E_cw39 + E_cw40 + E_cw41 + E_cw42 + E_cw43 + E_cw44
- Csum_ccw = C_ccw0 + C_ccw1 * exp(1 * C_cc) + C_ccw2 * exp(2 * C_cc) + C_ccw3 * exp(3 * C_cc) + C_ccw4 * exp(4 * C_cc) + C_ccw5 * exp(5 * C_cc) + C_ccw6 * exp(6 * C_cc) + C_ccw7 * exp(7 * C_cc) + C_ccw8 * exp(8 * C_cc) + C_ccw9 * exp(9 * C_cc) + C_ccw10 * exp(10 * C_cc) + C_ccw11 * exp(11 * C_cc) + C_ccw12 * exp(12 * C_cc) + C_ccw13 * exp(13 * C_cc) + C_ccw14 * exp(14 * C_cc) + C_ccw15 * exp(15 * C_cc) + C_ccw16 * exp(16 * C_cc) + C_ccw17 * exp(17 * C_cc) + C_ccw18 * exp(18 * C_cc) + C_ccw19 * exp(19 * C_cc) + C_ccw20 * exp(20 * C_cc) + C_ccw21 * exp(21 * C_cc) + C_ccw22 * exp(22 * C_cc) + C_ccw23 * exp(23 * C_cc) + C_ccw24 * exp(24 * C_cc) + C_ccw25 * exp(25 * C_cc) + C_ccw26 * exp(26 * C_cc) + C_ccw27 * exp(27 * C_cc) + C_ccw28 * exp(28 * C_cc) + C_ccw29 * exp(29 * C_cc) + C_ccw30 * exp(30 * C_cc) + C_ccw31 * exp(31 * C_cc) + C_ccw32 * exp(32 * C_cc) + C_ccw33 * exp(33 * C_cc) + C_ccw34 * exp(34 * C_cc) + C_ccw35 * exp(35 * C_cc) + C_ccw36 * exp(36 * C_cc) + C_ccw37 * exp(37 * C_cc) + C_ccw38 * exp(38 * C_cc) + C_ccw39 * exp(39 * C_cc) + C_ccw40 * exp(40 * C_cc) + C_ccw41 * exp(41 * C_cc) + C_ccw42 * exp(42 * C_cc) + C_ccw43 * exp(43 * C_cc) + C_ccw44 * exp(44 * C_cc)
- Esum_ccw = E_ccw0 + E_ccw1 + E_ccw2 + E_ccw3 + E_ccw4 + E_ccw5 + E_ccw6 + E_ccw7 + E_ccw8 + E_ccw9 + E_ccw10 + E_ccw11 + E_ccw12 + E_ccw13 + E_ccw14 + E_ccw15 + E_ccw16 + E_ccw17 + E_ccw18 + E_ccw19 + E_ccw20 + E_ccw21 + E_ccw22 + E_ccw23 + E_ccw24 + E_ccw25 + E_ccw26 + E_ccw27 + E_ccw28 + E_ccw29 + E_ccw30 + E_ccw31 + E_ccw32 + E_ccw33 + E_ccw34 + E_ccw35 + E_ccw36 + E_ccw37 + E_ccw38 + E_ccw39 + E_ccw40 + E_ccw41 + E_ccw42 + E_ccw43 + E_ccw44
- d(M1)/dt = kmeth - kdemeth * CheBP

Parameters
Ior = 2.64e+20; Ibl = 0; Iuv = 0; kassR_cw = 0.5341; kdissR_cw = 0.9314; k10_cw = 810000; R_cw = 0.6; kassC_cw = 0.1177; kdissC_cw = 0.03338; k20_cw = 2.07e-09; C_cw = 0.6; ks_cw = 7
kstop_cw = 2.48; kassR_cc = 0.5341; kdissR_cc = 0.9314; k10_cc = 810000; R_cc = 0.6; kassC_cc = 0.1177; kdissC_cc = 0.03338; k20_cc = 2.07e-09; C_cc = 0.6; ks_cc = 7; kstop_cc = 2.48; kmeth = 0.0212
kdemeth = 0.0212; sigmaphi = 1.47e-20; kr373 = 0.924; kr510 = 8.66; a587M0 = 0; a587M1 = 30; a373M0 = -2.04; a373M1 = 1.1; a510M0 = 1; a510M1 = 518; kr360 = 0.577; kr540 = 0.21
a487M0 = -0.6; a487M1 = 1.1; a360M0 = 0; a360M1 = 250; a540M0 = 0; a540M1 = 250; ymax = 30; bmax = 3; tau1 = 0.02; taudelay = 2